EC 3.5.1.98: histone deacetylase (BRENDA) (part 6 of 9)
Reaction: hydrolysis of an N6-acetyl-lysine residue of a histone to yield a deacetylated histone

Tennen, R.I.; Berber, E.; Chua, K.F. Functional dissection of SIRT6: identification of domains that regulate histone deacetylase activity and chromatin localization (2010), Mech. Ageing Dev., 131, 185-192.
Organisms: Homo sapiens
Function: physiological function (SIRT6 is a site-specific histone deacetylase that regulates chromatin structure. SIRT6 is implicated in fundamental biological processes in aging, including maintaining telomere integrity, fine-tuning aging-associated gene expression programs, preventing genomic instability, and maintaining metabolic homeostasis. The N-terminal extension of SIRT6 is critical for chromatin association and intrinsic catalytic activity)

Lee, K.H.; Choi, E.Y.; Kim, M.K.; Kim, K.O.; Jang, B.I.; Kim, S.W.; Kim, S.W.; Song, S.K.; Kim, J.R. Inhibition of histone deacetylase activity down-regulates urokinase plasminogen activator and matrix metalloproteinase-9 expression in gastric cancer (2010), Mol. Cell. Biochem., 343, 163-171.
Organisms: Homo sapiens
Inhibitors (-): trichostatin A
Function: malfunction (inhibition of histone deacetylase activity down-regulates urokinase plasminogen activator and matrix metalloproteinase-9 expression in gastric cancer); physiological function (HDACs regulate hepatocyte growth factor-induced urokinase plasminogen activator and matrix metalloproteinase-9 expression through a protein kinase C-dependent signal pathway in gastric cancer cells)
Expression: up-regulated (hepatocyte growth factor induces HDAC-5 expression in gastric cancer cells. GO6976, a PKC inhibitor, significantly inhibits hepatocyte growth factor-induced HDAC5 expression)
Source tissue: MKN-28 cell; NUGC-3 cell
Names used: HDAC5

Lee, J.; Jeong, E.; Choi, M.; Kim, S.; Park, J.; Song, S.; Park, J.; Bang, Y.; Kim, T. Inhibition of histone deacetylase 10 induces thioredoxin-interacting protein and causes accumulation of reactive oxygen species in SNU-620 human gastric cancer cells (2010), Mol. Cells, 30, 107-112.
Organisms: Homo sapiens
Natural substrates and products: alpha-tubulin + H2O -> acetate + ?
Substrates and products: N6-lysine acetylated histone H3 + H2O -> histone H3 + acetate
Inhibitors (-): LAQ824 (pan-HDAC inhibitor); HDAC10 is not inhibited by SK7068, MS275, and oxamflatin; sodium butyrate (pan-HDAC inhibitor); suberoylanilide hydroxamic acid (pan-HDAC inhibitor)
Function: malfunction (knockdown of HDAC10 significantly increases the mRNA expression levels of thioredoxin-interacting protein and induces release of cytochrome c and activated apoptotic signaling molecules through accumulation of reactive oxygen species in SNU-620 human gastric cancer cells); physiological function (HDAC10 is involved in transcriptional downregulation of thioredoxin-interacting protein, leading to altered reactive oxygen species signaling in human gastric cancer cells)
Localisation: cytoplasm; nucleus
Source tissue: gastric cancer cell; SNU-620 cell
Names used: HDAC10; histone deacetylase 10 (a class IIb histone deacetylase)

Hutt, D.M.; Herman, D.; Rodrigues, A.P.; Noel, S.; Pilewski, J.M.; Matteson, J.; Hoch, B.; Kellner, W.; Kelly, J.W.; Schmidt, A.; Thomas, P.J.; Matsumura, Y.; Skach, W.R.; Gentzsch, M.; Riordan, J.R.; Sorscher, E.J.; Okiyoneda, T.; Yates, J.R.; Lukacs, G.L.; Frizzell, R.A.; Manning, G.; Gottesfeld, J.M.; Balc, B.a.l.c.h. Reduced histone deacetylase 7 activity restores function to misfolded CFTR in cystic fibrosis (2010), Nat. Chem. Biol., 6, 25-33.
Organisms: Homo sapiens
Inhibitors (-): MS-275; scriptaid; suberoylanilide hydroxamic acid; trichostatin A
Function: malfunction (HDAC inhibition improves DELTAF508 cystic fibrosis transmembrane conductance regulator stability and trafficking, silencing of HDAC2 and HDAC3 causes a 2.5fold and 1.5fold increase in DELTAF508 cystic fibrosis transmembrane conductance regulator mRNA, respectively, as well as an about 5fold increase in total DELTAF508 protein. Silencing of HDAC1 induces a 1.4fold stimulation of iodide efflux. In contrast, silencing of HDAC7 exhibits a 3.6fold stimulation of cAMP-mediated iodide efflux comparable to 30°C efflux); physiological function (HDAC7 plays a central role in restoration of DELTAF508 cystic fibrosis transmembrane conductance regulator function)
Source tissue: airway epithelial cell; primary cell
Names used: HDAC7; histone deacetylase 7

Jawerka, M.; Colak, D.; Dimou, L.; Spiller, C.; Lagger, S.; Montgomery, R.L.; Olson, E.N.; Wurst, W.; Goettlicher, M.; Goetz, M. The specific role of histone deacetylase 2 in adult neurogenesis (2010), Neuron Glia Biol., 6, 93-107.
Organisms: Mus musculus
Function: malfunction (while brain development and adult stem cell fate are normal upon conditional deletion of HDAC2 or in mice lacking the catalytic activity of HDAC2, neurons derived from both zones of adult neurogenesis die at a specific maturation stage); physiological function (the catalytic function of HDAC2 is required in adult but not embryonic neurogenesis. HDAC2 is critically required to silence progenitor transcripts during neuronal differentiation of adult generated neurons)
Names used: HDAC2; histone deacetylase 2

Leone, V.; Mansueto, G.; Pierantoni, G.M.; Tornincasa, M.; Merolla, F.; Cerrato, A.; Santoro, M.; Grieco, M.; Scaloni, A.; Celetti, A.; Fusco, A. CCDC6 represses CREB1 activity by recruiting histone deacetylase 1 and protein phosphatase 1 (2010), Oncogene, 29, 4341-4351.
Organisms: Homo sapiens
Substrates and products: N-acetyl-lysine-histone H3 + H2O -> acetate + histone H3
Inhibitors (-): trichostatin A
Function: physiological function (HDAC catalyze the removal of acetyl groups from core histones inducing local condensation of chromatin. Therefore, HDACs are generally considered repressors of transcription. Coiled-coil domain-containing protein 6 physically interacts with HDAC1 on the amphiregulin promoter. Coiled-coil domain-containing protein 6 requires HDAC1 activity to repress cAMP responsive element binding protein 1 target gene transcription)
Source tissue: B-CPAP cell
Names used: HDAC1; histone deacetylase 1

Gao, D.J.; Xu, M.; Zhang, Y.Q.; Du, Y.Q.; Gao, J.; Gong, Y.F.; Man, X.H.; Wu, H.Y.; Jin, J.; Xu, G.M.; Li, Z.S. Upregulated histone deacetylase 1 expression in pancreatic ductal adenocarcinoma and specific siRNA inhibits the growth of cancer cells (2010), Pancreas, 39, 994-1001.
Organisms: Homo sapiens
Function: malfunction (knockdown of HDAC1 can generate a remarkable defect in proliferation and also can significantly induce apoptosis and S-phase arrest in PaTu-8988 cells); physiological function (the HDAC1 overexpression plays an important role in tumorigenesis of pancreatic cancer)
Expression: up-regulated (histone deacetylase 1 mRNA in pancreatic cancer tissues are significantly higher than in paracancerous tissues)
Source tissue: pancreatic ductal adenocarcinoma cell; Patu-8988 cell
Application: medicine (histone deacetylase 1 is a gene therapy target in pancreatic ductal adenocarcinoma)
Names used: HDAC1; histone deacetylase 1

Demetriou, K.; Kapazoglou, A.; Tondelli, A.; Francia, E.; Stanca, M.A.; Bladenopoulos, K.; Tsaftaris, A.S. Epigenetic chromatin modifiers in barley: I. Cloning, mapping and expression analysis of the plant specific HD2 family of histone deacetylases from barley, during seed development and after hormonal treatment (2009), Physiol. Plant., 136, 358-368.
Organisms: Hordeum vulgare
Protein: C1IC97, C1IC98 (C1IC97: histone deacetylase HD2 isoform 1; cultivars Caresse and Ippolytos; C1IC98: histone deacetylase HD2 isoform 2; cultivars Caresse and Ippolytos)
Expression: down-regulated (isoform HDAC2-2 transcript levels decline 6 h after abscisic acid treatment and show no significant difference in 24 h after abscisic acid treatment); up-regulated (isoform HDAC2-1 is significantly induced at 6 and 24 h after spraying of seedlings with 0.1 mM jasmonic acid, isoform HDAC2-1 shows a marked induction at 24 h after 0.1 mM abscisic acid treatment, isoform HDAC2-1 transcript levels show an increase upon treatment with 0.1 mM salicylic acid after 24 h); up-regulated (no conclusions can be drawn for isoform HDAC2-2 after 0.1 mM salicylic acid treatment as transcripts levels increase both in treated and untreated plants at 6 and 24 h, but with no significant differences between them)
Source tissue: apical meristem; flower (immature flower); leaf (first leaves of seedlings); root; seed; shoot
Names used: HD2; HDAC2; HDAC2-1 (isoform); HDAC2-2 (isoform)

Kim, I.A.; No, M.; Lee, J.M.; Shin, J.H.; Oh, J.S.; Choi, E.J.; Kim, I.H.; Atadja, P.; Bernhard, E.J. Epigenetic modulation of radiation response in human cancer cells with activated EGFR or HER-2 signaling: potential role of histone deacetylase 6 (2009), Radiother. Oncol., 92, 125-132.
Organisms: Homo sapiens
Natural substrates and products: N-acetyl-lysine-alpha-tubulin + H2O -> acetate + alpha-tubulin; N-acetyl-lysine-heat shock protein 90 + H2O -> acetate + heat shock protein 90; N-acetyl-lysine-histone H3 + H2O -> acetate + histone H3
Inhibitors (-): LBH589 (pan-histone deacetylase inhibitor); SK7041 (i.e. 4-dimethylamino-N-[4-(2-hydroxylcarbamoyl-vinyl)benzyl] benzamide); trichostatin A
Function: physiological function (ectopic overexpression of HDAC6 isotype increases the levels of phosphorylated epidermal growth factor receptor and phosphorylated AKT expression. HDAC6 plays an important role in the modulation of radiation response of epidermal growth factor receptor and human epidermal growth factor receptor 2-activated cells)
Source tissue: MCF-7 cell; SK-BR-3 cell
Names used: HDAC6; histone deacetylase 6

Janzer, A.; Lim, S.; Fronhoffs, F.; Niazy, N.; Buettner, R.; Kirfel, J. Lysine-specific demethylase 1 (LSD1) and histone deacetylase 1 (HDAC1) synergistically repress proinflammatory cytokines and classical complement pathway components (2012), Biochem. Biophys. Res. Commun., 421, 665-670.
Organisms: Homo sapiens
Inhibitors (-): MS-275 (inhibition of HDAC1 leads to a significant increase of global acetylation of residues K9 and K14 on histone H3, which is a feature of active transcription, and a significant induction of proinflammatory cytokine expression. Genomic DNA corresponding to the IL1beta and IL6 promoter is significantly enriched upon HDAC 1 inhibition)
Function: physiological function (Lysine-specific demethylase 1 has a repressive role in proinflammatory cytokine expression such as IL1alpha, IL1b,eta IL6 and IL8 and classical complement components. HDAC1 and lysine-specific demethylase 1 synergistically regulate these inflammatory-related genes)
Source tissue: Hep-G2 cell; MDA-MB-231 cell
Names used: HDAC1; histone deacetylase 1

Shultz, M.; Fan, J.; Chen, C.; Cho, Y.S.; Davis, N.; Bickford, S.; Buteau, K.; Cao, X.; Holmqvist, M.; Hsu, M.; Jiang, L.; Liu, G.; Lu, Q.; Patel, C.; Suresh, J.R.; Selvaraj, M.; Urban, L.; Wang, P.; Yan-Neale, Y.; Whitehead, L.; Zhang, H.; Zhou, L.; Atadja, P. The design, synthesis and structure-activity relationships of novel isoindoline-based histone deacetylase inhibitors (2011), Bioorg. Med. Chem. Lett., 21, 4909-4912.
Organisms: Homo sapiens
Inhibitors (-): (2E)-N-hydroxy-3-[2-[(4-methoxyphenyl)sulfonyl]-2,3-dihydro-1H-isoindol-5-yl]prop-2-enamide (anti-proliferative activity in human HCT116 cell line, IC50 0.93 microM); (2E)-N-hydroxy-3-[2-[2-(1H-indol-3-yl)ethyl]-2,3-dihydro-1H-isoindol-5-yl]prop-2-enamide (anti-proliferative activity in human HCT116 cell line, IC50 0.22 microM); (2E)-N-hydroxy-3-[2-[2-(2-methyl-1H-indol-3-yl)ethyl]-2,3-dihydro-1H-isoindol-5-yl]prop-2-enamide (anti-proliferative activity in human HCT116 cell line, IC50 0.1042microM. Compound has a reasonable combination of potency, solubility and human microsomal stability to justify further investigation); (2E)-N-hydroxy-3-[2-[2-(pyrazolo[1,5-a]pyridin-3-yl)ethyl]-2,3-dihydro-1H-isoindol-5-yl]prop-2-enamide (anti-proliferative activity in human HCT116 cell line, IC50 0.53 microM. Compound has a reasonable combination of potency, solubility and human microsomal stability to justify further investigation); N-hydroxy-3-[2-[(2-methyl-1H-indol-3-yl)acetyl]-2,3-dihydro-1H-isoindol-5-yl]propanamide (anti-proliferative activity in human HCT116 cell line, IC50 0.19 microM)
IC50: 0.000016 mM for (2E)-N-hydroxy-3-[2-[2-(1H-indol-3-yl)ethyl]-2,3-dihydro-1H-isoindol-5-yl]prop-2-enamide (isoform HDAC1, pH not specified in the publication, temperature not specified in the publication); 0.00002 mM for N-hydroxy-3-[2-[(2-methyl-1H-indol-3-yl)acetyl]-2,3-dihydro-1H-isoindol-5-yl]propanamide (isoform HDAC1, pH not specified in the publication, temperature not specified in the publication); 0.000026 mM for (2E)-N-hydroxy-3-[2-[2-(2-methyl-1H-indol-3-yl)ethyl]-2,3-dihydro-1H-isoindol-5-yl]prop-2-enamide (isoform HDAC1, pH not specified in the publication, temperature not specified in the publication); 0.000078 mM for (2E)-N-hydroxy-3-[2-[2-(pyrazolo[1,5-a]pyridin-3-yl)ethyl]-2,3-dihydro-1H-isoindol-5-yl]prop-2-enamide (isoform HDAC1, pH not specified in the publication, temperature not specified in the publication); 0.00093 mM for (2E)-N-hydroxy-3-[2-[(4-methoxyphenyl)sulfonyl]-2,3-dihydro-1H-isoindol-5-yl]prop-2-enamide (isoform HDAC1, pH not specified in the publication, temperature not specified in the publication)
Source tissue: HCT-116 cell
Cloning: isoform HDAC1

Singh, R.K.; Mandal, T.; Balsubramanian, N.; Viaene, T.; Leedahl, T.; Sule, N.; Cook, G.; Srivastava, D.K. Histone deacetylase activators: N-acetylthioureas serve as highly potent and isozyme selective activators for human histone deacetylase-8 on a fluorescent substrate (2011), Bioorg. Med. Chem. Lett., 21, 5920-5923.
Organisms: Homo sapiens
Substrates and products: Fluor de Lys HDAC8 substrate + H2O -> ?
Activators (+): N-(cyclohexylcarbamothioyl)benzamide (10 microM, 5.6fold activation of HDAC8. No activation of other HDAC isoenzymes); N-(phenylcarbamothioyl)benzamide (10 microM, 12fold activation of HDAC8. No activation of other HDAC isoenzymes); N-[(3,5-dimethoxyphenyl)carbamothioyl]benzamide (10 microM, 8.4fold activation of HDAC8. No activation of other HDAC isoenzymes)
KM: 0.23 mM for Fluor de Lys HDAC8 substrate (presence of activator N-(phenylcarbamothioyl)benzamide, pH not specified in the publication, temperature not specified in the publication); 0.744 mM for Fluor de Lys HDAC8 substrate (pH not specified in the publication, temperature not specified in the publication)
kcat: 0.007 s-1 for Fluor de Lys HDAC8 substrate (pH not specified in the publication, temperature not specified in the publication); 0.036 s-1 for Fluor de Lys HDAC8 substrate (presence of activator N-(phenylcarbamothioyl)benzamide, pH not specified in the publication, temperature not specified in the publication)

Guan, P.; Sun, F.; Hou, X.; Wang, F.; Yi, F.; Xu, W.; Fang, H. Design, synthesis and preliminary bioactivity studies of 1,3,4-thiadiazole hydroxamic acid derivatives as novel histone deacetylase inhibitors (2012), Bioorg. Med. Chem., 20, 3865-3872.
Organisms: Homo sapiens
Inhibitors (-): (E)-N1-hydroxy-N5-(5-styryl-1,3,4-thiadiazol-2-yl)glutaramide (antiproliferative activities against MDA-MB-231 and K562 cell lines, IC50 0.0059 and 0.00675 microM, respectively); presence of 5-6 carbon units between the Zn2+ binding group and the 1,3,4-thiadiazole ring is optimal for inhibitory potency; N1-(5-benzyl-1,3,4-thiadiazol-2-yl)-N7-hydroxyheptanediamide (antiproliferative activities against MDA-MB-231 and K562 cell lines, IC50 0.0061 and 0.0122 microM, respectively); N1-(5-benzyl-1,3,4-thiadiazol-2-yl)-N8-hydroxyoctanediamide (antiproliferative activities against MDA-MB-231 and K562 cell lines, IC50 0.00298 and 0.0091 microM, respectively); N1-hydroxy-N7-(5-phenyl-1,3,4-thiadiazol-2-yl)heptanediamide (antiproliferative activities against MDA-MB-231 and K562 cell lines, IC50 0.0055 and 0.0129 microM, respectively); N1-hydroxy-N8-(5-phenyl-1,3,4-thiadiazol-2-yl)octanediamide; suberoylanilide hydroxamic acid (i.e. SAHA, antiproliferative activities against MDA-MB-231 and K562 cell lines, IC50 0.00132 and 0.00169 microM, respectively)
IC50: 0.000089 mM for N1-hydroxy-N7-(5-phenyl-1,3,4-thiadiazol-2-yl)heptanediamide (HDAC from HeLa cell nucleus extracts, mainly including HDAC1 and HDAC2, 37°C, pH not specified in the publication); 0.00015 mM for suberoylanilide hydroxamic acid (HDAC from HeLa cell nucleus extracts, mainly including HDAC1 and HDAC2, 37°C, pH not specified in the publication); 0.00016 mM for (E)-N1-hydroxy-N5-(5-styryl-1,3,4-thiadiazol-2-yl)glutaramide (HDAC from HeLa cell nucleus extracts, mainly including HDAC1 and HDAC2, 37°C, pH not specified in the publication); 0.00022 mM for N1-(5-benzyl-1,3,4-thiadiazol-2-yl)-N7-hydroxyheptanediamide (HDAC from HeLa cell nucleus extracts, mainly including HDAC1 and HDAC2, 37°C, pH not specified in the publication); 0.00026 mM for N1-(5-benzyl-1,3,4-thiadiazol-2-yl)-N8-hydroxyoctanediamide (HDAC from HeLa cell nucleus extracts, mainly including HDAC1 and HDAC2, 37°C, pH not specified in the publication); 0.00027 mM for N1-hydroxy-N8-(5-phenyl-1,3,4-thiadiazol-2-yl)octanediamide (HDAC from HeLa cell nucleus extracts, mainly including HDAC1 and HDAC2, 37°C, pH not specified in the publication)
Source tissue: HeLa cell; K-562 cell; MDA-MB-231 cell

Henkes, L.M.; Haus, P.; Jaeger, F.; Ludwig, J.; Meyer-Almes, F.J. Synthesis and biochemical analysis of 2,2,3,3,4,4,5,5,6,6,7,7-dodecafluoro-N-hydroxy-octanediamides as inhibitors of human histone deacetylases (2012), Bioorg. Med. Chem., 20, 985-995.
Organisms: Homo sapiens
Substrates and products: benzyloxycarbonyl-L-Lys(acetyl)-7-amido-4-methylcoumarin + H2O -> benzyloxycarbonyl-L-Lys-7-amido-4-methylcoumarin + acetate; benzyloxycarbonyl-L-Lys(trifluoroacetyl)-7-amido-4-methylcoumarin + H2O -> benzyloxycarbonyl-L-Lys-7-amido-4-methylcoumarin + trifluoroacetate
Inhibitors (-): 2,2,3,3,4,4,5,5,6,6,7,7-dodecafluorooctanedioic acid (3,4-dimethylphenyl)-amide hydroxyamide; 2,2,3,3,4,4,5,5,6,6,7,7-dodecafluorooctanedioic acid biphenyl-2-ylamide hydroxyamide; 2,2,3,3,4,4,5,5,6,6,7,7-dodecafluorooctanedioic acid hydroxyamide (4-phenylthiazol-2-yl)amide; 2,2,3,3,4,4,5,5,6,6,7,7-dodecafluorooctanedioic acid hydroxyamide phenyl-amide (competitive. Significant but rather unselective inhibition of cellular HDACs)
Ki: 0.0014 mM for 2,2,3,3,4,4,5,5,6,6,7,7-dodecafluorooctanedioic acid hydroxyamide (4-phenylthiazol-2-yl)amide (isoform HDAC7, 37°C, pH not specified in the publication); 0.0015 mM for 2,2,3,3,4,4,5,5,6,6,7,7-dodecafluorooctanedioic acid hydroxyamide (4-phenylthiazol-2-yl)amide (isoform HDAC8, 37°C, pH not specified in the publication); 0.0026 mM for 2,2,3,3,4,4,5,5,6,6,7,7-dodecafluorooctanedioic acid hydroxyamide (4-phenylthiazol-2-yl)amide (isoform HDAC1, 37°C, pH not specified in the publication); 0.0033 mM for 2,2,3,3,4,4,5,5,6,6,7,7-dodecafluorooctanedioic acid (3,4-dimethylphenyl)-amide hydroxyamide (isoform HDAC7, 37°C, pH not specified in the publication); 0.0053 mM for 2,2,3,3,4,4,5,5,6,6,7,7-dodecafluorooctanedioic acid biphenyl-2-ylamide hydroxyamide (isoform HDAC8, 37°C, pH not specified in the publication); 0.0054 mM for 2,2,3,3,4,4,5,5,6,6,7,7-dodecafluorooctanedioic acid hydroxyamide (4-phenylthiazol-2-yl)amide (isoform HDAC6, 37°C, pH not specified in the publication); 0.0088 mM for 2,2,3,3,4,4,5,5,6,6,7,7-dodecafluorooctanedioic acid (3,4-dimethylphenyl)-amide hydroxyamide (isoform HDAC1, 37°C, pH not specified in the publication); 0.0092 mM for 2,2,3,3,4,4,5,5,6,6,7,7-dodecafluorooctanedioic acid biphenyl-2-ylamide hydroxyamide (isoform HDAC6, 37°C, pH not specified in the publication); 0.011 mM for 2,2,3,3,4,4,5,5,6,6,7,7-dodecafluorooctanedioic acid hydroxyamide phenyl-amide (isoform HDAC6, 37°C, pH not specified in the publication); 0.011 mM for 2,2,3,3,4,4,5,5,6,6,7,7-dodecafluorooctanedioic acid hydroxyamide phenyl-amide (isoform HDAC7, 37°C, pH not specified in the publication); 0.014 mM for 2,2,3,3,4,4,5,5,6,6,7,7-dodecafluorooctanedioic acid biphenyl-2-ylamide hydroxyamide (isoform HDAC7, 37°C, pH not specified in the publication); 0.014 mM for 2,2,3,3,4,4,5,5,6,6,7,7-dodecafluorooctanedioic acid (3,4-dimethylphenyl)-amide hydroxyamide (isoform HDAC8, 37°C, pH not specified in the publication); 0.017 mM for 2,2,3,3,4,4,5,5,6,6,7,7-dodecafluorooctanedioic acid hydroxyamide phenyl-amide (isoform HDAC8, 37°C, pH not specified in the publication); 0.024 mM for 2,2,3,3,4,4,5,5,6,6,7,7-dodecafluorooctanedioic acid (3,4-dimethylphenyl)-amide hydroxyamide (isoform HDAC6, 37°C, pH not specified in the publication); 0.029 mM for 2,2,3,3,4,4,5,5,6,6,7,7-dodecafluorooctanedioic acid hydroxyamide phenyl-amide (isoform HDAC1, 37°C, pH not specified in the publication); 0.049 mM for 2,2,3,3,4,4,5,5,6,6,7,7-dodecafluorooctanedioic acid biphenyl-2-ylamide hydroxyamide (isoform HDAC1, 37°C, pH not specified in the publication)
KM: 0.03 mM for benzyloxycarbonyl-L-Lys(trifluoroacetyl)-7-amido-4-methylcoumarin (isoform HDAC8, 37°C, pH not specified in the publication); 0.061 mM for benzyloxycarbonyl-L-Lys(trifluoroacetyl)-7-amido-4-methylcoumarin (isoform HDAC7, 37°C, pH not specified in the publication); 0.078 mM for benzyloxycarbonyl-L-Lys(acetyl)-7-amido-4-methylcoumarin (isoform HDAC1, 37°C, pH not specified in the publication); 0.099 mM for benzyloxycarbonyl-L-Lys(acetyl)-7-amido-4-methylcoumarin (isoform HDAC6, 37°C, pH not specified in the publication)
Source tissue: K-562 cell
Crystal structure: docking studies of the representative compound 4 to the homology model of HDAC1 and the X-ray structures of HDAH, PDB 1ZZ1, and HDAC8, PDB 1T67
Cloning: recombinant HDAC1, HDAC8, HDAC6 and HDAC7

Feng, J.H.; Jing, F.B.; Fang, H.; Gu, L.C.; Xu, W.F. Expression, purification, and S-nitrosylation of recombinant histone deacetylase 8 in Escherichia coli (2011), Biosci. Trends, 5, 17-22.
Organisms: Homo sapiens
Protein: HDAC8 (Q9BY41) (histone deacetylase 8)
Inhibitors (-): S-nitrosocysteine (the activity of HDAC8 is significantly inhibited when incubated with S-nitrosoglutathione and S-nitrosocysteine in a time- and dosage-dependent manner. Sodium nitroprusside and dithiothreitol cannot reverse this inhibition); S-nitrosoglutathione (HDAC8 can be S-nitrosylated by S-nitrosoglutathione in vitro, and the activity of HDAC8 is significantly inhibited when incubated with S-nitrosoglutathione and S-nitrosocysteine in a time- and dosage-dependent manner. Sodium nitroprusside and dithiothreitol cannot reverse this inhibition)
Subunits: x * 42000, SDS-PAGE
Molecular weight: 42000 Da (x * 42000, SDS-PAGE)
Cloning: isoform HDAC8, expression in Escherichia coli
Names used: HD8

Carneiro, K.; Donnet, C.; Rejtar, T.; Karger, B.; Barisone, G.; DÃaz, E.; Kortagere, S.; Lemire, J.; Levin, M. Histone deacetylase activity is necessary for left-right patterning during vertebrate development (2011), BMC Dev. Biol., 11, 29.
Organisms: Xenopus laevis
Function: physiological function (embryos injected with mRNA encoding a dominant-negative form of histone deacetylase lacked expression of gene Nodal related, Nr1, and exhibit randomized sidedness of the heart and viscera at stage 45. Pharmacological blockade of HDACs implicates cleavage stages as the active period. Inhibition during these early stages is correlated with an absence of Nr1 expression at stage 21, high levels of heterotaxia at stage 45, and the deposition of the epigenetic marker H3K4me2 on the Nr1 gene. The known HDAC partner protein Mad3 is a 5HT-binding regulator. While Mad3 overexpression leads to an absence of Nr1 transcription and randomizes the left-right axis, a mutant form of Mad3 lacking 5HT binding sites is not able to induce heterotaxia)

Mihaylova, M.M.; Vasquez, D.S.; Ravnskjaer, K.; Denechaud, P.D.; Yu, R.T.; Alvarez, J.G.; Downes, M.; Evans, R.M.; Montminy, M.; Shaw, R.J. Class IIa histone deacetylases are hormone-activated regulators of FOXO and mammalian glucose homeostasis (2011), Cell, 145, 607-621.
Organisms: Mus musculus
Function: physiological function (in liver, class IIa HDACs HDAC4, 5, and 7, are phosphorylated and excluded from the nucleus by AMPK family kinases. In response to the fasting hormone glucagon, these HDACs are rapidly dephosphorylated and translocated to the nucleus where they associate with the promoters of gluconeogenic enzymes such as G6Pase. In turn, HDAC4/5 recruit HDAC3, which results in the acute transcriptional induction of these genes via deacetylation and activation of FOXO family transcription factors. Loss of class IIa HDACs in murine liver results in inhibition of FOXO target genes and lowers blood glucose, resulting in increased glycogen storage)
Source tissue: liver (in liver, class IIa HDACs HDAC4, 5, and 7, are phosphorylated and excluded from the nucleus by AMPK family kinases. In response to the fasting hormone glucagon, these HDACs are rapidly dephosphorylated and translocated to the nucleus where they associate with the promoters of gluconeogenic enzymes such as G6Pase. In turn, HDAC4/5 recruit HDAC3, which results in the acute transcriptional induction of these genes via deacetylation and activation of FOXO family transcription factors. Loss of class IIa HDACs in murine liver results in inhibition of FOXO target genes and lowers blood glucose, resulting in increased glycogen storage)
Application: medicine (loss of class IIa HDACs in murine liver results in inhibition of FOXO target genes and lowers blood glucose, resulting in increased glycogen storage. Suppression of class IIa HDACs in mouse models of type 2 diabetes ameliorates hyperglycemia, suggesting that inhibitors of class I/II HDACs may be potential therapeutics for metabolic syndrome)

Terracciano, S.; Chini, M.G.; Riccio, R.; Bruno, I.; Bifulco, G. Design, synthesis, and biological activity of hydroxamic tertiary amines as histone deacetylase inhibitors (2012), ChemMedChem, 7, 694-702.
Organisms: Aquifex aeolicus, Homo sapiens
Protein: acuC1 (O67135) [Aquifex aeolicus]
Substrates and products: Fluor de Lys + H2O -> ? [Homo sapiens, Aquifex aeolicus]
Inhibitors (-): 6-[(9H-fluoren-3-ylmethyl)(3-phenoxybenzyl)amino]-N-hydroxyhexanamide (simultaneous and efficient interactions of compound with both the enzyme surface and the tubular binding pocket, through proper selection of its arm groups, are critical for potential antagonist activity) [Aquifex aeolicus]; 6-[(9H-fluoren-3-ylmethyl)(3-phenoxybenzyl)amino]-N-hydroxyhexanamide [Homo sapiens]; 6-[(biphenyl-4-ylmethyl)[4-[(4-bromobenzyl)oxy]benzyl]amino]-N-hydroxyhexanamide [Homo sapiens]; 6-[[4-[(4-bromobenzyl)oxy]benzyl](9H-fluoren-3-ylmethyl)amino]-N-hydroxyhexanamide [Homo sapiens]; trichostatin A [Homo sapiens]
IC50: 0.000022 mM for trichostatin A (HDAC activity in HeLa nuclear cell extracts, 25°C, pH 8.0) [Homo sapiens]; 0.00007 mM for 6-[(9H-fluoren-3-ylmethyl)(3-phenoxybenzyl)amino]-N-hydroxyhexanamide (HDAC activity in HeLa nuclear cell extracts, 25°C, pH 8.0) [Homo sapiens]; 0.00017 mM for 6-[(biphenyl-4-ylmethyl)[4-[(4-bromobenzyl)oxy]benzyl]amino]-N-hydroxyhexanamide (HDAC activity in HeLa nuclear cell extracts, 25°C, pH 8.0) [Homo sapiens]; 0.00018 mM for 6-[[4-[(4-bromobenzyl)oxy]benzyl](9H-fluoren-3-ylmethyl)amino]-N-hydroxyhexanamide (HDAC activity in HeLa nuclear cell extracts, 25°C, pH 8.0) [Homo sapiens]
Localisation: nucleus [Homo sapiens]
Source tissue: HeLa cell [Homo sapiens]
Crystal structure: modeling studies using inhibitor 6-[(9H-fluoren-3-ylmethyl)(3-phenoxybenzyl)amino]-N-hydroxyhexanamide and histone deacetylase-like protein, PDB ID: 1C3R. Inhibitor fills the equivalent space at the protein surface and occupies the catalytic binding site, coordinating the fundamental zinc ion [Aquifex aeolicus]
Names used: HDLP [Aquifex aeolicus]; histone deacetylase-like protein [Aquifex aeolicus]

Vendrell, A.; Martinez-Pastor, M.; Gonzalez-Novo, A.; Pascual-Ahuir, A.; Sinclair, D.A.; Proft, M.; Posas, F. Sir2 histone deacetylase prevents programmed cell death caused by sustained activation of the Hog1 stress-activated protein kinase (2011), EMBO Rep., 12, 1062-1068.
Organisms: Saccharomyces cerevisiae
Function: physiological function (Sir2 is involved in protection against Hog1-induced cell death and can suppress Hog1-induced reactive oxygen species accumulation. Therefore, cell death seems to be dictated by the balance of reactive oxygen species induced by Hog1 and the protective effect of Sir2. Prolonged activation of stress-activated protein kinase leads to cell death, by causing accumulation of reactive oxygen species. Mutations of the SCF-CDC4 ubiquitin ligase complex suppress cell death by preventing the degradation of Msn2 and Msn4 transcription factors. Accumulation of transcription factors Msn2 and Msn4 leads to the induction of PNC1, which is an activator of the Sir2 histone acetylase)
Expression: up-regulated (mutations of the SCF-CDC4 ubiquitin ligase complex suppress cell death by preventing the degradation of Msn2 and Msn4 transcription factors. Accumulation of transcription factors Msn2 and Msn4 leads to the induction of PNC1, which is an activator of the Sir2 histone acetylase)

Icardi, L.; Lievens, S.; Mori, R.; Piessevaux, J.; De Cauwer, L.; De Bosscher, K.; Tavernier, J. Opposed regulation of type I IFN-induced STAT3 and ISGF3 transcriptional activities by histone deacetylases (HDACS) 1 and 2 (2012), FASEB J., 26, 240-249.
Organisms: Homo sapiens
Function: physiological function (simultaneous treatment with IFNalpha2 and inhibitor trichostatin A, as well as combined HDAC1/HDAC2 silencing, restores STAT3-dependent reporter gene and endogenous gene expression, strongly suggesting that HDAC1 and HDAC2 are directly involved in repressing IFNalpha2-activated STAT3. In contrast, HDAC1 and HDAC2 activities are required for ISGF3-dependent gene expression. HDAC1 and HDAC2 differentially modulate STAT activity in response to IFNalpha2, while they are required for the induction of ISGF3-responsive genes, they impair the transcription of STAT3-dependent genes)
Source tissue: HEK-293T cell

Smith, K.M.; Dobosy, J.R.; Reifsnyder, J.E.; Rountree, M.R.; Anderson, D.C.; Green, G.R.; Selker, E.U. H2B- and H3-specific histone deacetylases are required for DNA methylation in Neurospora crassa (2010), Genetics, 186, 1207-1216.
Organisms: Neurospora crassa
Protein: hda-1 (Q7RY64), hda-4 (Q7S8C9), hda-3 (Q7SEB0), hda-2 (Q7SEL7) (hda-1 (Q7RY64): isoform HDA-1; hda-4 (Q7S8C9): isoform HDA-4; hda-3 (Q7SEB0): isoform HDA-3; hda-2 (Q7SEL7): isoform HDA-2)
Function: physiological function (mutation of HDA-1 by repeat-induced point mutation causes partial loss of DNA methylation. The site-specific loss of DNA methylation in hda-1 correlates with loss of H3 lysine 9 trimethylation and increased H3 acetylation. In addition, an increase in H2B acetylation is observed by two-dimensional gel electrophoresis of histones of the hda-1 mutant); physiological function (the hda-2 mutation does not affect DNA methylation at any region tested, and the deletion and repeat-induced point mutation alleles give identical results); physiological function (the hda-3 mutation leads to global increases in histones H3 and H4 acetylation levels and to partial loss of DNA methylation); physiological function (the hda-4 mutation leads to global increases in histones H3 and H4 acetylation levels)
Names used: HDA-1; HDA-2; HDA-3; HDA-4; RPD3

Muralidhar, S.A.; Ramakrishnan, V.; Kalra, I.S.; Li, W.; Pace, B.S. Histone deacetylase 9 activates gamma-globin gene expression in primary erythroid cells (2011), J. Biol. Chem., 286, 2343-2353.
Organisms: Homo sapiens
Function: physiological function (HDAC9 gene knockdown produces dose-dependent gamma-globin gene silencing over an 80-320 nM range. Enforced expression of HDAC9 produces a dose-dependent 2.5fold increase in gammaglobin mRNA. HDAC9 binds in vivo in the upstream Ggamma-globin gene promoter region. Treatment of primary erythroid progenitors with HDAC9 siRNA results in 40 and 60% gamma-globin gene silencing in day 11 (early) and day 28 (late) progenitors, respectively. Enforced HDAC9 expression increases gamma-globin mRNA levels by 2.5fold with a simultaneous 7fold increase in fetal hemoglobin)
Expression: down-regulated (K562 erythroleukemia cells treated with the HbF inducers hemin, trichostatin A, and sodium butanoate have significantly reduced mRNA levels of HDAC9 and its splice variant histone deacetylase-related protein)
Source tissue: erythroid progenitor cell (primary erythroid progenitor cell); K-562 cell (K562 erythroleukemia cells treated with the HbF inducers hemin, trichostatin A, and sodium butanoate have significantly reduced mRNA levels of HDAC9 and its splice variant histone deacetylase-related protein)